Pathway: ubiquinone biosynthesis
Organism: Polaromonas sp. (strain JS666 / ATCC BAA-500)

Class: Cofactor biosynthesis

Member: 3-demethoxyubiquinol 3-hydroxylase, gene coq7 (Bpro_0745), UniProt Q12FJ1, EC 1.14.99.60
  a 5-methoxy-2-methyl-3-(all-trans-polyprenyl)benzene-1,4-diol + AH2 + O2 = a 3-demethylubiquinol + A + H2O [RHEA:50908]
  Cofactors: Fe cation
  Location: Cell membrane; Peripheral membrane protein
  Function: Catalyzes the hydroxylation of 2-nonaprenyl-3-methyl-6-methoxy-1,4-benzoquinol during ubiquinone biosynthesis.
  Evidence for the pathway: by sequence model
Member: 4-hydroxybenzoate octaprenyltransferase, gene ubiA (Bpro_0474), UniProt Q12GA4, EC 2.5.1.39
  all-trans-octaprenyl diphosphate + 4-hydroxybenzoate = 4-hydroxy-3-(all-trans-octaprenyl)benzoate + diphosphate [RHEA:27782]
  Cofactors: Mg(2+)
  Location: Cell inner membrane; Multi-pass membrane protein
  Evidence for the pathway: by sequence model
